Left side:
- 4alpha-hydroxymethyl-stigmasta-7,24(24(1))-dien-3beta-ol [4α-hydroxymethyl-stigmasta-7,24(241)-dien-3β-ol]: CHEBI:142928; formula C30H50O2, charge 0; SMILES C/C=C(/CC[C@@H](C)[C@H]1CC[C@H]2C3=CC[C@H]4[C@H](CO)[C@@H](O)CC[C@]4(C)[C@H]3CC[C@]12C)C(C)C
- O2 [dioxygen]: CHEBI:15379; formula O2, charge 0; SMILES O=O
- 2 x Fe(II)-[cytochrome b5]: GENERIC:10438; reactive part Fe(2+) (CHEBI:29033)
- 2 x H(+) [hydron]: CHEBI:15378; formula H, charge 1; SMILES [H+]
Right side:
- 4alpha-formyl-stigmasta-7,24(24(1))-dien-3beta-ol [(24Z)-4α-formyl-stigmasta-7,24(241)-dien-3β-ol]: CHEBI:142929; formula C30H48O2, charge 0; SMILES C/C=C(/CC[C@@H](C)[C@H]1CC[C@H]2C3=CC[C@H]4[C@H](C=O)[C@@H](O)CC[C@]4(C)[C@H]3CC[C@]12C)C(C)C
- 2 x Fe(III)-[cytochrome b5]: GENERIC:10439; reactive part Fe(3+) (CHEBI:29034)
- 2 x H2O [water]: CHEBI:15377; formula H2O, charge 0; SMILES O
Reaction SMILES (left to right): [H][C@@]12CC[C@]([H])([C@H](C)CC/C(=C/C)C(C)C)[C@@]1(C)CC[C@@]1([H])/C2=C\C[C@@]2([H])[C@H](CO)[C@@H](O)CC[C@]12C.[Fe+2].[Fe+2].O=O.[H+].[H+]>>[H][C@@]12CC[C@]([H])([C@H](C)CC/C(=C/C)C(C)C)[C@@]1(C)CC[C@@]1([H])/C2=C\C[C@@]2([H])[C@H](C=O)[C@@H](O)CC[C@]12C.[Fe+3].[Fe+3].[H]O[H].[H]O[H]
Status: approved, chemically balanced.

Literature: PMID:8505296, PMID:14653780, PMID:21147141

These participants make up RHEA:59036: 4alpha-hydroxymethyl-stigmasta-7,24(24(1))-dien-3beta-ol + 2 Fe(II)-[cytochrome b5] + O2 + 2 H(+) = 4alpha-formyl-stigmasta-7,24(24(1))-dien-3beta-ol + 2 Fe(III)-[cytochrome b5] + 2 H2O
Gene Ontology function: GO:0102180 4alpha-hydroxymethyl-stigmasta-7,24(241)-dien-3beta-ol-methyl oxidase activity
Cross-references: MetaCyc RXN-11936
Comment: RHEA:59036 part of RHEA:59028
